53BP1-containing complex

Organism: Homo sapiens

Subunits:
Replication protein A 70 kDa DNA-binding subunit (RPA1, UniProt P27694). As part of the heterotrimeric replication protein A complex (RPA/RP-A), binds and stabilizes single-stranded DNA intermediates, that form during DNA replication or upon DNA stress. It prevents their reannealing and in parallel, recruits and activates different proteins and complexes involved in DNA metabolism. Thereby, it plays an essential role both in DNA replication and the cellular response to DNA damage (PubMed:9430682). In the cellular response to DNA damage, the RPA complex controls DNA repair and DNA damage checkpoint activation. Through recruitment of ATRIP activates the ATR kinase a master regulator of the DNA damage response (PubMed:24332808). It is required for the recruitment of the DNA double-strand break repair factors RAD51 and RAD52 to chromatin in response to DNA damage (PubMed:17765923). Also recruits to sites of DNA damage proteins like XPA and XPG that are involved in nucleotide excision repair and is required for this mechanism of DNA repair (PubMed:7697716). Plays also a role in base excision repair (BER) probably through interaction with UNG (PubMed:9765279). Through RFWD3 may activate CHEK1 and play a role in replication checkpoint control. Also recruits SMARCAL1/HARP, which is involved in replication fork restart, to sites of DNA damage. May also play a role in telomere maintenance (PubMed:17959650). As part of the alternative replication protein A complex, aRPA, binds single-stranded DNA and probably plays a role in DNA repair. Compared to the RPA2-containing, canonical RPA complex, may not support chromosomal DNA replication and cell cycle progression through S-phase. The aRPA may not promote efficient priming by DNA polymerase alpha but could support DNA synthesis by polymerase delta in presence of PCNA and replication factor C (RFC), the dual incision/excision reaction of nucleotide excision repair and RAD51-dependent strand exchange (PubMed:19996105).
Replication protein A 32 kDa subunit (RPA2, UniProt P15927). As part of the heterotrimeric replication protein A complex (RPA/RP-A), binds and stabilizes single-stranded DNA intermediates, that form during DNA replication or upon DNA stress. It prevents their reannealing and in parallel, recruits and activates different proteins and complexes involved in DNA metabolism. Thereby, it plays an essential role both in DNA replication and the cellular response to DNA damage. In the cellular response to DNA damage, the RPA complex controls DNA repair and DNA damage checkpoint activation. Through recruitment of ATRIP activates the ATR kinase a master regulator of the DNA damage response. It is required for the recruitment of the DNA double-strand break repair factors RAD51 and RAD52 to chromatin in response to DNA damage. Also recruits to sites of DNA damage proteins like XPA and XPG that are involved in nucleotide excision repair and is required for this mechanism of DNA repair. Plays also a role in base excision repair (BER) probably through interaction with UNG. Through RFWD3 may activate CHEK1 and play a role in replication checkpoint control. Also recruits SMARCAL1/HARP, which is involved in replication fork restart, to sites of DNA damage. May also play a role in telomere maintenance.
Tumor suppressor p53-binding protein 1 (TP53BP1, UniProt Q12888). Plays a key role in the response to DNA damage. May have a role in checkpoint signaling during mitosis. Enhances TP53-mediated transcriptional activation.
X-ray repair cross-complementing protein 5 (XRCC5, UniProt P13010), EC 3.6.4.-. Single-stranded DNA-dependent ATP-dependent helicase. Has a role in chromosome translocation. The DNA helicase II complex binds preferentially to fork-like ends of double-stranded DNA in a cell cycle-dependent manner. It works in the 3'-5' direction. Binding to DNA may be mediated by XRCC6. Involved in DNA non-homologous end joining (NHEJ) required for double-strand break repair and V(D)J recombination. The XRCC5/6 dimer acts as regulatory subunit of the DNA-dependent protein kinase complex DNA-PK by increasing the affinity of the catalytic subunit PRKDC to DNA by 100-fold. The XRCC5/6 dimer is probably involved in stabilizing broken DNA ends and bringing them together. The assembly of the DNA-PK complex to DNA ends is required for the NHEJ ligation step. In association with NAA15, the XRCC5/6 dimer binds to the osteocalcin promoter and activates osteocalcin expression. The XRCC5/6 dimer probably also acts as a 5'-deoxyribose-5-phosphate lyase (5'-dRP lyase), by catalyzing the beta-elimination of the 5' deoxyribose-5-phosphate at an abasic site near double-strand breaks. XRCC5 probably acts as the catalytic subunit of 5'-dRP activity, and allows to 'clean' the termini of abasic sites, a class of nucleotide damage commonly associated with strand breaks, before such broken ends can be joined. The XRCC5/6 dimer together with APEX1 acts as a negative regulator of transcription.
X-ray repair cross-complementing protein 6 (XRCC6, UniProt P12956), EC 3.6.4.-; 4.2.99.-. Single-stranded DNA-dependent ATP-dependent helicase. Has a role in chromosome translocation. The DNA helicase II complex binds preferentially to fork-like ends of double-stranded DNA in a cell cycle-dependent manner. It works in the 3'-5' direction. Binding to DNA may be mediated by XRCC6. Involved in DNA non-homologous end joining (NHEJ) required for double-strand break repair and V(D)J recombination. The XRCC5/6 dimer acts as regulatory subunit of the DNA-dependent protein kinase complex DNA-PK by increasing the affinity of the catalytic subunit PRKDC to DNA by 100-fold. The XRCC5/6 dimer is probably involved in stabilizing broken DNA ends and bringing them together. The assembly of the DNA-PK complex to DNA ends is required for the NHEJ ligation step. Required for osteocalcin gene expression. Probably also acts as a 5'-deoxyribose-5-phosphate lyase (5'-dRP lyase), by catalyzing the beta-elimination of the 5' deoxyribose-5-phosphate at an abasic site near double-strand breaks. 5'-dRP lyase activity allows to 'clean' the termini of abasic sites, a class of nucleotide damage commonly associated with strand breaks, before such broken ends can be joined. The XRCC5/6 dimer together with APEX1 acts as a negative regulator of transcription.